MNXR180009: Benzoyl acetate: CoA ligase

Reaction: diphosphate (MNXM11) + ADP (MNXM40333) + AMP (MNXM728294) + benzoylacetyl-CoA (MNXM735308) = 3-oxo-3-phenylpropanoate (MNXM3171) + ATP (MNXM3) + CoA (MNXM727276)
Not balanced or not checked.
Compounds:
- diphosphate (MNXM11; chebi:33019), HO7P2, charge -3, SMILES [H]OP(=O)([O-])OP(=O)([O-])[O-]
- ADP (MNXM40333; chebi:456216), C10H12N5O10P2, charge -3, SMILES NC1=NC=NC2=C1N=CN2[C@@H]1O[C@H](COP(=O)([O-])OP(=O)([O-])[O-])[C@@H](O)[C@H]1O
- AMP (MNXM728294; chebi:456215), C10H12N5O7P, charge -2, SMILES NC1=NC=NC2=C1N=CN2[C@@H]1O[C@H](COP(=O)([O-])[O-])[C@@H](O)[C@H]1O
- benzoylacetyl-CoA (MNXM735308; chebi:27388), C30H42N7O18P3S, charge 0, SMILES CC(C)(COP(=O)(O)OP(=O)(O)OC[C@H]1O[C@@H](N2C=NC3=C2N=CN=C3N)[C@H](O)[C@@H]1OP(=O)(O)O)[C@@H](O)C(=O)NCCC(=O)NCCSC(=O)CC(=O)C1=CC=CC=C1
- 3-oxo-3-phenylpropanoate (MNXM3171; chebi:22731), C9H7O3, charge -1, SMILES O=C([O-])CC(=O)C1=CC=CC=C1
- ATP (MNXM3; chebi:30616), C10H12N5O13P3, charge -4, SMILES NC1=NC=NC2=C1N=CN2[C@@H]1O[C@H](COP(=O)([O-])OP(=O)([O-])OP(=O)([O-])[O-])[C@@H](O)[C@H]1O
- CoA (MNXM727276; chebi:57287), C21H32N7O16P3S, charge -4, SMILES CC(C)(COP(=O)([O-])OP(=O)([O-])OC[C@H]1O[C@@H](N2C=NC3=C2N=CN=C3N)[C@H](O)[C@@H]1OP(=O)([O-])[O-])[C@@H](O)C(=O)NCCC(=O)NCCS
EC numbers: 6.2.1.-

The same reaction in each source database:
- ModelSEED rxn31703 (Benzoyl acetate: CoA ligase; R05452_c): ATP + CoA + Benzoyl acetate = ADP + PPi + AMP + Benzoyl acetyl-CoA
